Organism: Homo sapiens
Source: PhosphoSitePlus regulatory sites

Modified sites with a known effect (1):
- Y78 phosphorylation: SESATELyTEPTPEP | function: enzymatic activity, inhibited | PMID 16210324

Protein: DGKK (diacylglycerol kinase kappa)
Protein type: EC 2.7.1.107; Kinase, lipid
UniProt: Q5KSL6
